NADH dehydrogenase [ubiquinone] 1 alpha subcomplex subunit 1 (gene NDUFA1, UniProt O15239, HMDBP00127); also called CI-MWFE, Complex I-MWFE, NADH-ubiquinone oxidoreductase MWFE subunit

Organism: Homo sapiens
Type: enzyme
Location: Single-pass membrane protein; Mitochondrion inner membrane; Matrix side
General function: Involved in NADH dehydrogenase (ubiquinone) activity
Specific function: Accessory subunit of the mitochondrial membrane respiratory chain NADH dehydrogenase (Complex I), that is believed not to be involved in catalysis. Complex I functions in the transfer of electrons from NADH to the respiratory chain. The immediate electron acceptor for the enzyme is believed to be ubiquinone

Pathways
Oxidative phosphorylation (map00190)

Associated metabolites
NADH; Sulfide; Fe2+; NAD; FAD; QH2; Ubiquinone-1; Ubiquinone-2

References
PMID 15489334, PMID 16959974, PMID 12611891, PMID 8938439, PMID 9224902, PMID 17262856